# T cells
Organism: Homo sapiens
Source: CellTypist, cell type

Members (140):
ANXA1, AQP3, AREG, B2M, BIRC3, CCL4, CCL5, CCR6, CCR7, CCR9, CD1E, CD207, CD27, CD3D, CD3E, CD4, CD44, CD74, CD8A, CD8B, CDH17, CEBPB, CEBPD, CH25H, CMC1, COTL1, CST7, CTAG2, CTLA4, CX3CR1, CXCR3, CXCR5, CXCR6, CYP4F3, DNAJA4, DNTT, DUSP2, EEF1G, FCGRT, FCRL4, FOXP3, FTL, GCSAM, GNG4, GNLY, GPIHBP1, GPR34, GZMA, GZMB, GZMH
GZMK, HBG1, HLA-A, HLA-B, HLA-C, ICOS, IGFBP1, IGHA1, IGLV9-49, IKZF2, IKZF4, IL10, IL2RA, IL32, IL7R, ITGA1, ITGAD, ITGAE, ITGB1, ITM2A, JUND, KIR2DL4, KLF2, KLHL23, KLRB1, KLRC2, KLRD1, KLRG1, KLRK1, LEF1, LGALS1, LPAR6, LTB, MAF, MIR155HG, MS4A6A, MT-ND3, MT-RNR2, NCR2, NCR3, NDUFV1-DT, NKG7, NUCB2, PAGE5, PDCD1, PRDM16, PRKCH, PROK2, PTPRCAP, REL
RGCC, RGS1, RPL10, RPL17, RPS26, RPS27, RTKN2, S100A4, S100B, SATB1, SELL, SH2D1A, SLC4A10, SMS, SOCS3, TBX21, TCL1B, TIGIT, TIMD4, TMSB10, TOX2, TRAC, TRAV1-2, TRBV10-2, TRBV10-3, TRBV11-3, TRDC, TRDV1, TRDV2, TRGC1, TRGV8, TSC22D3, TSHZ2, TUBB, TYROBP, VCAM1, XCL1, YBX3, ZBTB16, ZNF683